Mechanism of redox remodeling by DCs
Redox Remodeling as an Immunoregulatory Strategy. Zhonghua Yan, et al. Biochemistry. ;49(6):1059. PMC2820725, F3

Mechanism of redox remodeling by DCs. The possible sources of extracellular cysteine that accumulates during DC and T cell co-culture include: (i) increased flux through the transsulfuration pathway leading to enhanced synthesis of cysteine from methionine, (ii) direct reduction from cystine catalyzed by extracellular thioredoxin. (iii) xc--dependent import of cystine, its subsequent intracellular conversion to GSH, which is exported and degraded by the ectoenzymes, γ-glutamyltranspeptidase and a dipeptidase, to furnish cysteine. The extracellular accumulation of cysteine results in a reducing microenvironment for T cell activation and proliferation and also provides T cells with cysteine needed for the synthesis of GSH.

Automatic matches of the figure's words to Homo sapiens gene names (unchecked): SLTM
